MNXR157484: Uptake of fluvastatin by enterocytes

Reaction: hydrogencarbonate [side 1] + Fluvastatin [side 2] = hydrogencarbonate [side 2] + Fluvastatin [side 1]
Mass and charge balanced. Transport between compartments.
Compounds:
- hydrogencarbonate (MNXM1094693; chebi:17544), CHO3, charge -1, SMILES [H]OC(=O)[O-]
- Fluvastatin (MNXM744699; biggM:fvs), C24H25FNNaO4, charge 0, SMILES CC(C)N1C2=CC=CC=C2C(C2=CC=C(F)C=C2)=C1C=CC(O)CC(O)CC(=O)O[Na]

The same reaction in each source database:
- BiGG FVStu (Uptake of fluvastatin by enterocytes): Bicarbonate [extracellular] + Fluvastatin [cytosol] = Bicarbonate [cytosol] + Fluvastatin [extracellular]
